MNXR119082: reaction in the MetaNetX namespace

Reaction: 9'-hydroxy-aurachin D + NADP(+) + H2O = H(+) + Aurachin D + O2 + NADPH
Mass and charge balanced.
Compounds:
- 9'-hydroxy-aurachin D (MNXM1100788; metacycM:CPD-15908), C25H33NO2, charge 0, SMILES CC(C)=CC(O)C/C(C)=C/CC/C(C)=C/CC1=C(C)NC2=C(C=CC=C2)C1=O
- NADP(+) (MNXM5; chebi:58349), C21H25N7O17P3, charge -3, SMILES NC(=O)C1=CC=C[N+]([C@@H]2O[C@H](COP(=O)([O-])OP(=O)([O-])OC[C@H]3O[C@@H](N4C=NC5=C4N=CN=C5N)[C@H](OP(=O)([O-])[O-])[C@@H]3O)[C@@H](O)[C@H]2O)=C1
- H2O (WATER; mnx:WATER), H2O, charge 0, SMILES [H]O[H]
- H(+) (MNXM1; mnx:PROTON), H, charge 1, SMILES [H+]
- Aurachin D (MNXM43005; chebi:2921), C25H33NO, charge 0, SMILES CC(C)=CCC/C(C)=C/CC/C(C)=C/CC1=C(C)NC2=C(C=CC=C2)C1=O
- O2 (MNXM735438; chebi:15379), O2, charge 0, SMILES O=O
- NADPH (MNXM738702; chebi:57783), C21H26N7O17P3, charge -4, SMILES NC(=O)C1=CN([C@@H]2O[C@H](COP(=O)([O-])OP(=O)([O-])OC[C@H]3O[C@@H](N4C=NC5=C4N=CN=C5N)[C@H](OP(=O)([O-])[O-])[C@@H]3O)[C@@H](O)[C@H]2O)C=CC1
EC numbers: 1.14.13

The same reaction in each source database:
- MetaCyc RXN-15023: aurachin D + dioxygen + NADPH + H+ => 9'-hydroxy-aurachin D + H2O + NADP+
- ModelSEED rxn45537: NADPH + O2 + H+ + Aurachin D = H2O + NADP + 9'-hydroxy-aurachin D
